# Casp9 (caspase 9)

Organism: Mus musculus
Source: PhosphoSitePlus regulatory sites

Modified sites with a known effect (2):
- T163 phosphorylation: PEVLRPEtPRPVDIG | function: enzymatic activity, inhibited | process: apoptosis, altered | PMID 19081073
- S348 phosphorylation: SQGRTLDsDSEPDAV | domain Peptidase_C14 | function: protein processing | process: apoptosis, inhibited | note: inhibits protein cleavage by caspase 8 | PMID 18467326

Protein type: Apoptosis; EC 3.4.22.62; Protease
UniProt: Q8C3Q9
